INPP4B, inositol polyphosphate-4-phosphatase, type II, 105kDa (Macaca mulatta)
============================================================

Lipid-related gene in the LIPID MAPS Proteome Database (LMP014261). Gene ID 699738. UniProt F6SGG6.

Alternate names: inositol polyphosphate-4-phosphatase, type II, 105kDa; inositol polyphosphate-4-phosphatase, type II, 105kD;
Map Location: chromosome:5
KEGG pathways: Inositol phosphate metabolism; Inositol phosphate metabolism, Ins(1,3,4,5)P4 => Ins(1,3,4)P3 => myo-inositol; Metabolic pathways; Phosphatidylinositol signaling system
GO function: lipid binding (IEA); phosphatidylinositol bisphosphate phosphatase activity (IEA); phosphatidylinositol trisphosphate phosphatase activity (IEA)
GO process: cellular calcium ion homeostasis (IEA); negative regulation of osteoclast differentiation (IEA); regulation of bone remodeling (IEA); regulation of nucleocytoplasmic transport (IEA); regulation of protein kinase B signaling (IEA)
GO component: Golgi apparatus (IEA)
Domains: C2 domain